A KEGG organism pathway
Organism: Homo sapiens (human) (Eukaryotes > Animals > Mammals > Primates)

Interactions and regulation
Key: -> activation, -| inhibition, => induced expression, =| repressed expression, --- binding, -+- dissociation, ..> indirect effect, -/- lost interaction, ... state change.
MAP2K5 -> MAPK7 (phosphorylation)
MAPK7 => PTGS2; MEF2C; JUN; CCND1; FOS; ELK1
OXT -> OXTR
OXTR -> GNAQ; GNAS; GNAI1 group (GNAI1, GNAI2, GNAI3, GNAO1); CACNG3 group (CACNG3, CACNG2, CACNG5, CACNG4, CACNA2D3, CACNG8, CACNG7, CACNG6, CACNA1C, CACNA1D, CACNA1F, CACNA1S, CACNA2D1, CACNB1, CACNB2, CACNB3, CACNB4, CACNG1, CACNA2D2, CACNA2D4)
OXTR -> RHOA (indirect effect)
GNAQ -> HRAS/KRAS/NRAS; PLCB1 group (PLCB1, PLCB2, PLCB3, PLCB4)
GNAQ -| KCNJ18 group (KCNJ18, KCNJ2, KCNJ4, KCNJ12, KCNJ14)
HRAS/KRAS/NRAS -> RAF1
RAF1 -> MAP2K1/MAP2K2 (phosphorylation)
MAP2K1/MAP2K2 -> MAPK1/MAPK3 (phosphorylation)
MAPK1/MAPK3 -> PLA2G4B group (PLA2G4B, PLA2G4E, PLA2G4F, PLA2G4D, PLA2G4A, PLA2G4C, JMJD7-PLA2G4B) (phosphorylation)
MAPK1/MAPK3 => PTGS2; MEF2C; JUN; CCND1; FOS; ELK1
PLA2G4B group -> Arachidonate
PLCB1 group -> Diacylglycerol; D-myo-Inositol 1,4,5-trisphosphate
D-myo-Inositol 1,4,5-trisphosphate -> ITPR1/ITPR2/ITPR3
Diacylglycerol -> PRKCA/PRKCB/PRKCG
PRKCA/PRKCB/PRKCG -> CD38; EEF2K
PRKCA/PRKCB/PRKCG -> RAF1 (phosphorylation)
CD38 -> Cyclic ADP-ribose
Cyclic ADP-ribose -> TRPM2; RYR1/RYR2/RYR3
EEF2K -| EEF2 (phosphorylation)
RHOA -> ROCK1/ROCK2
ROCK1/ROCK2 -| PPP1R12A group (PPP1R12A, PPP1R12B, PPP1R12C, PPP1CA, PPP1CB, PPP1CC) (phosphorylation)
PPP1R12A group -> MYL9/MYL6B/MYL6 (dephosphorylation)
GNAI1 group -> KCNJ3 group (KCNJ3, KCNJ5, KCNJ6, KCNJ9)
GNAI1 group -| ADCY1 group (ADCY1, ADCY2, ADCY3, ADCY5, ADCY6, ADCY7, ADCY8, ADCY9, ADCY4)
GNAI1 group -> PLCB1 group; PIK3R6/PIK3R5/PIK3CG; SRC (indirect effect)
ADCY1 group -> 3',5'-Cyclic AMP
3',5'-Cyclic AMP -> PRKACA/PRKACB/PRKACG
PIK3R6/PIK3R5/PIK3CG -> EGFR (indirect effect)
EGFR -> MAPK1/MAPK3 (indirect effect)
MAPK1/MAPK3 => CDKN1A
PLCB1 group -> EGFR (indirect effect)
SRC -> EGFR (indirect effect)
GNAS -> ADCY1 group
Calcium cation -> PRKCA/PRKCB/PRKCG; CALML6 group (CALML6, CALML5, CALM1, CALM2, CALM3, CALML3, CALML4)
CALML6 group -> PPP3CA group (PPP3CA, PPP3CB, PPP3CC, PPP3R1, PPP3R2); CAMKK2; CAMK1D group (CAMK1D, CAMK1G, CAMK4, CAMK2A, CAMK2B, CAMK2D, CAMK2G, CAMK1); MYLK4 group (MYLK4, MYLK, MYLK2, MYLK3)
PPP3CA group -> NFATC1 group (NFATC1, NFATC2, NFATC3, NFATC4) (dephosphorylation)
NFATC1 group => PTGS2; RGS2; RCAN1
CAMK1D group -> NOS3
NOS3 -> Nitric oxide
Nitric oxide -> GUCY1A2/GUCY1A1/GUCY1B1
GUCY1A2/GUCY1A1/GUCY1B1 -> 3',5'-Cyclic GMP
CAMKK2 -> PRKAG2 group (PRKAG2, PRKAG3, PRKAA1, PRKAA2, PRKAB1, PRKAB2, PRKAG1)
MYLK4 group -> MYL9/MYL6B/MYL6 (phosphorylation)
NPPA -> NPR1/NPR2
NPR1/NPR2 -> 3',5'-Cyclic GMP
ACTB/ACTG1 --- MYL9/MYL6B/MYL6

Genes
KCNJ18 (100134444): potassium inwardly rectifying channel subfamily J member 18 [K05005]
PLA2G4B (100137049): phospholipase A2 group IVB [K16342; EC 3.1.1.4]
CDKN1A (1026): cyclin dependent kinase inhibitor 1A [K06625]
CACNG3 (10368): calcium voltage-gated channel auxiliary subunit gamma 3 [K04868]
CACNG2 (10369): calcium voltage-gated channel auxiliary subunit gamma 2 [K04867]
MYL9 (10398): myosin light chain 9 [K12755]
CAMKK2 (10645): calcium/calmodulin dependent protein kinase kinase 2 [K07359; EC 2.7.11.17]
ADCY1 (107): adenylate cyclase 1 [K08041; EC 4.6.1.1]
ADCY2 (108): adenylate cyclase 2 [K08042; EC 4.6.1.1]
ADCY3 (109): adenylate cyclase 3 [K08043; EC 4.6.1.1]
ADCY5 (111): adenylate cyclase 5 [K08045; EC 4.6.1.1]
ADCY6 (112): adenylate cyclase 6 [K08046; EC 4.6.1.1]
ADCY7 (113): adenylate cyclase 7 [K08047; EC 4.6.1.1]
ADCY8 (114): adenylate cyclase 8 [K08048; EC 4.6.1.1]
ADCY9 (115): adenylate cyclase 9 [K08049; EC 4.6.1.1]
PLA2G4E (123745): phospholipase A2 group IVE [K16342; EC 3.1.1.4]
MYL6B (140465): myosin light chain 6B [K12751]
PIK3R6 (146850): phosphoinositide-3-kinase regulatory subunit 6 [K21290]
CALML6 (163688): calmodulin like 6 [K02183]
RCAN1 (1827): regulator of calcineurin 1 [K17901]
EEF2 (1938): eukaryotic translation elongation factor 2 [K03234]
EGFR (1956): epidermal growth factor receptor [K04361; EC 2.7.10.1]
ADCY4 (196883): adenylate cyclase 4 [K08044; EC 4.6.1.1]
ELK1 (2002): ETS transcription factor ELK1 [K04375]
PLCB1 (23236): phospholipase C beta 1 [K05858; EC 3.1.4.11]
FOS (2353): Fos proto-oncogene, AP-1 transcription factor subunit [K04379]
PIK3R5 (23533): phosphoinositide-3-kinase regulatory subunit 5 [K21290]
PLA2G4F (255189): phospholipase A2 group IVF [K16342; EC 3.1.1.4]
CACNG5 (27091): calcium voltage-gated channel auxiliary subunit gamma 5 [K04870]
CACNG4 (27092): calcium voltage-gated channel auxiliary subunit gamma 4 [K04869]
GNAI1 (2770): G protein subunit alpha i1 [K04630]
GNAI2 (2771): G protein subunit alpha i2 [K04630]
GNAI3 (2773): G protein subunit alpha i3 [K04630]
GNAO1 (2775): G protein subunit alpha o1 [K04534]
GNAQ (2776): G protein subunit alpha q [K04634]
GNAS (2778): GNAS complex locus [K04632]
PLA2G4D (283748): phospholipase A2 group IVD [K16342; EC 3.1.1.4]
GUCY1A2 (2977): guanylate cyclase 1 soluble subunit alpha 2 [K12318; EC 4.6.1.2]
GUCY1A1 (2982): guanylate cyclase 1 soluble subunit alpha 1 [K12318; EC 4.6.1.2]
GUCY1B1 (2983): guanylate cyclase 1 soluble subunit beta 1 [K12319; EC 4.6.1.2]
EEF2K (29904): eukaryotic elongation factor 2 kinase [K08292; EC 2.7.11.20]
HRAS (3265): HRas proto-oncogene, GTPase [K02833]
MYLK4 (340156): myosin light chain kinase family member 4 [K00907; EC 2.7.11.18]
ITPR1 (3708): inositol 1,4,5-trisphosphate receptor type 1 [K04958]
ITPR2 (3709): inositol 1,4,5-trisphosphate receptor type 2 [K04959]
ITPR3 (3710): inositol 1,4,5-trisphosphate receptor type 3 [K04960]
JUN (3725): Jun proto-oncogene, AP-1 transcription factor subunit [K04448]
KCNJ2 (3759): potassium inwardly rectifying channel subfamily J member 2 [K04996]
KCNJ3 (3760): potassium inwardly rectifying channel subfamily J member 3 [K04997]
KCNJ4 (3761): potassium inwardly rectifying channel subfamily J member 4 [K04998]
KCNJ5 (3762): potassium inwardly rectifying channel subfamily J member 5 [K04999]
KCNJ6 (3763): potassium inwardly rectifying channel subfamily J member 6 [K05000]
KCNJ9 (3765): potassium inwardly rectifying channel subfamily J member 9 [K05002]
KCNJ12 (3768): potassium inwardly rectifying channel subfamily J member 12 [K05005]
KCNJ14 (3770): potassium inwardly rectifying channel subfamily J member 14 [K05007]
KRAS (3845): KRAS proto-oncogene, GTPase [K07827]
RHOA (387): ras homolog family member A [K04513]
MEF2C (4208): myocyte enhancer factor 2C [K04454]
MYL6 (4637): myosin light chain 6 [K12751]
MYLK (4638): myosin light chain kinase [K00907; EC 2.7.11.18]
PPP1R12A (4659): protein phosphatase 1 regulatory subunit 12A [K06270]
PPP1R12B (4660): protein phosphatase 1 regulatory subunit 12B [K12329]
NFATC1 (4772): nuclear factor of activated T cells 1 [K04446]
NFATC2 (4773): nuclear factor of activated T cells 2 [K04446, K17332]
NFATC3 (4775): nuclear factor of activated T cells 3 [K04446, K17333]
NFATC4 (4776): nuclear factor of activated T cells 4 [K04446, K17334]
NOS3 (4846): nitric oxide synthase 3 [K13242; EC 1.14.13.39]
NPPA (4878): natriuretic peptide A [K12334]
NPR1 (4881): natriuretic peptide receptor 1 [K12323; EC 4.6.1.2]
NPR2 (4882): natriuretic peptide receptor 2 [K12324; EC 4.6.1.2]
NRAS (4893): NRAS proto-oncogene, GTPase [K07828]
OXT (5020): oxytocin/neurophysin I prepropeptide [K05243]
OXTR (5021): oxytocin receptor [K04229]
PRKAG2 (51422): protein kinase AMP-activated non-catalytic subunit gamma 2 [K07200]
CALML5 (51806): calmodulin like 5 [K02183]
PIK3CG (5294): phosphatidylinositol-4,5-bisphosphate 3-kinase catalytic subunit gamma [K21289; EC 2.7.1.153]
PLA2G4A (5321): phospholipase A2 group IVA [K16342; EC 3.1.1.4]
PLCB2 (5330): phospholipase C beta 2 [K05858; EC 3.1.4.11]
PLCB3 (5331): phospholipase C beta 3 [K05858; EC 3.1.4.11]
PLCB4 (5332): phospholipase C beta 4 [K05858; EC 3.1.4.11]
PRKAG3 (53632): protein kinase AMP-activated non-catalytic subunit gamma 3 [K07200]
PPP1R12C (54776): protein phosphatase 1 regulatory subunit 12C [K17457]
PPP1CA (5499): protein phosphatase 1 catalytic subunit alpha [K06269; EC 3.1.3.16]
PPP1CB (5500): protein phosphatase 1 catalytic subunit beta [K06269; EC 3.1.3.16]
PPP1CC (5501): protein phosphatase 1 catalytic subunit gamma [K06269; EC 3.1.3.16]
PPP3CA (5530): protein phosphatase 3 catalytic subunit alpha [K04348; EC 3.1.3.16]
PPP3CB (5532): protein phosphatase 3 catalytic subunit beta [K04348; EC 3.1.3.16]
PPP3CC (5533): protein phosphatase 3 catalytic subunit gamma [K04348; EC 3.1.3.16]
PPP3R1 (5534): protein phosphatase 3 regulatory subunit B, alpha [K06268]
PPP3R2 (5535): protein phosphatase 3 regulatory subunit B, beta [K06268]
PRKAA1 (5562): protein kinase AMP-activated catalytic subunit alpha 1 [K07198; EC 2.7.11.31]
PRKAA2 (5563): protein kinase AMP-activated catalytic subunit alpha 2 [K07198; EC 2.7.11.31]
PRKAB1 (5564): protein kinase AMP-activated non-catalytic subunit beta 1 [K07199]
PRKAB2 (5565): protein kinase AMP-activated non-catalytic subunit beta 2 [K07199]
PRKACA (5566): protein kinase cAMP-activated catalytic subunit alpha [K04345; EC 2.7.11.11]
PRKACB (5567): protein kinase cAMP-activated catalytic subunit beta [K04345; EC 2.7.11.11]
PRKACG (5568): protein kinase cAMP-activated catalytic subunit gamma [K04345; EC 2.7.11.11]
PRKAG1 (5571): protein kinase AMP-activated non-catalytic subunit gamma 1 [K07200]
PRKCA (5578): protein kinase C alpha [K02677; EC 2.7.11.13]
PRKCB (5579): protein kinase C beta [K02677, K19662; EC 2.7.11.13, 2.7.11.13]
CACNA2D3 (55799): calcium voltage-gated channel auxiliary subunit alpha2delta 3 [K04860]
PRKCG (5582): protein kinase C gamma [K02677, K19663; EC 2.7.11.13, 2.7.11.13]
MAPK1 (5594): mitogen-activated protein kinase 1 [K04371; EC 2.7.11.24]
MAPK3 (5595): mitogen-activated protein kinase 3 [K04371; EC 2.7.11.24]
MAPK7 (5598): mitogen-activated protein kinase 7 [K04464; EC 2.7.11.24]
MAP2K1 (5604): mitogen-activated protein kinase kinase 1 [K04368; EC 2.7.12.2]
MAP2K2 (5605): mitogen-activated protein kinase kinase 2 [K04369; EC 2.7.12.2]
MAP2K5 (5607): mitogen-activated protein kinase kinase 5 [K04463; EC 2.7.12.2]
CAMK1D (57118): calcium/calmodulin dependent protein kinase ID [K08794; EC 2.7.11.17]
CAMK1G (57172): calcium/calmodulin dependent protein kinase IG [K08794; EC 2.7.11.17]
PTGS2 (5743): prostaglandin-endoperoxide synthase 2 [K11987; EC 1.14.99.1]
RAF1 (5894): Raf-1 proto-oncogene, serine/threonine kinase [K04366; EC 2.7.11.1]
CACNG8 (59283): calcium voltage-gated channel auxiliary subunit gamma 8 [K04873]
CACNG7 (59284): calcium voltage-gated channel auxiliary subunit gamma 7 [K04872]
CACNG6 (59285): calcium voltage-gated channel auxiliary subunit gamma 6 [K04871]
CCND1 (595): cyclin D1 [K04503]
RGS2 (5997): regulator of G protein signaling 2 [K18154]
ACTB (60): actin beta [K05692]
ROCK1 (6093): Rho associated coiled-coil containing protein kinase 1 [K04514; EC 2.7.11.39]
RYR1 (6261): ryanodine receptor 1 [K04961]
RYR2 (6262): ryanodine receptor 2 [K04962]
RYR3 (6263): ryanodine receptor 3 [K04963]
SRC (6714): SRC proto-oncogene, non-receptor tyrosine kinase [K05704; EC 2.7.10.2]
ACTG1 (71): actin gamma 1 [K05692]
TRPM2 (7226): transient receptor potential cation channel subfamily M member 2 [K04977; EC 3.6.1.13]
CACNA1C (775): calcium voltage-gated channel subunit alpha1 C [K04850]
CACNA1D (776): calcium voltage-gated channel subunit alpha1 D [K04851]
CACNA1F (778): calcium voltage-gated channel subunit alpha1 F [K04853]
CACNA1S (779): calcium voltage-gated channel subunit alpha1 S [K04857]
CACNA2D1 (781): calcium voltage-gated channel auxiliary subunit alpha2delta 1 [K04858]
CACNB1 (782): calcium voltage-gated channel auxiliary subunit beta 1 [K04862]
CACNB2 (783): calcium voltage-gated channel auxiliary subunit beta 2 [K04863]
CACNB3 (784): calcium voltage-gated channel auxiliary subunit beta 3 [K04864]
CACNB4 (785): calcium voltage-gated channel auxiliary subunit beta 4 [K04865]
CACNG1 (786): calcium voltage-gated channel auxiliary subunit gamma 1 [K04866]
CALM1 (801): calmodulin 1 [K02183]
CALM2 (805): calmodulin 2 [K02183]
CALM3 (808): calmodulin 3 [K02183]
CALML3 (810): calmodulin like 3 [K02183]
CAMK4 (814): calcium/calmodulin dependent protein kinase IV [K05869; EC 2.7.11.17]
CAMK2A (815): calcium/calmodulin dependent protein kinase II alpha [K04515; EC 2.7.11.17]
CAMK2B (816): calcium/calmodulin dependent protein kinase II beta [K04515; EC 2.7.11.17]
CAMK2D (817): calcium/calmodulin dependent protein kinase II delta [K04515; EC 2.7.11.17]
CAMK2G (818): calcium/calmodulin dependent protein kinase II gamma [K04515; EC 2.7.11.17]
CAMK1 (8536): calcium/calmodulin dependent protein kinase I [K08794; EC 2.7.11.17]
MYLK2 (85366): myosin light chain kinase 2 [K00907; EC 2.7.11.18]
PLA2G4C (8605): phospholipase A2 group IVC [K16342; EC 3.1.1.4]
JMJD7-PLA2G4B (8681): JMJD7-PLA2G4B readthrough [K16342; EC 3.1.1.4]
MYLK3 (91807): myosin light chain kinase 3 [K00907; EC 2.7.11.18]
CALML4 (91860): calmodulin like 4 [K02183]
CACNA2D2 (9254): calcium voltage-gated channel auxiliary subunit alpha2delta 2 [K04859]
CACNA2D4 (93589): calcium voltage-gated channel auxiliary subunit alpha2delta 4 [K04861]
ROCK2 (9475): Rho associated coiled-coil containing protein kinase 2 [K04514, K17388; EC 2.7.11.39, 2.7.11.39]
CD38 (952): CD38 molecule [K01242; EC 3.2.2.6, 2.4.99.20]

Compounds on the reference map, across all species
Calcium cation; Diacylglycerol; Arachidonate; Potassium cation; Prostaglandin H2; Nitric oxide; 3',5'-Cyclic AMP; Prostaglandin E2; Prostaglandin F2alpha; 3',5'-Cyclic GMP; D-myo-Inositol 1,4,5-trisphosphate; Cyclic ADP-ribose

Name of this pathway: Oxytocin signaling pathway - Homo sapiens (human)
KEGG pathway hsa04921
Class: Organismal Systems > Endocrine system

Oxytocin (OT) is a nonapeptide synthesized by the magno-cellular neurons located in the supraoptic (SON) and paraventricular (PVN) nuclei of the hypothalamus. It exerts a wide variety of central and peripheral effects. However, its best-known and most well-established roles are stimulation of uterine contractions during parturition and milk release during lactation. Oxytocin also influences cardiovascular regulation and various social behaviors. The actions of OT are all mediated by one type of OT receptor (OTR). This is a transmembrane receptor belonging to the G-protein-coupled receptor superfamily. The main signaling pathway is the Gq/PLC/Ins3 pathway, but the MAPK and the RhoA/Rho kinase pathways are also activated, contributing to increased prostaglandin production and direct contractile effect on myometrial cells. In the cardiovascular system, OTR is associated with the ANP-cGMP and NO-cGMP pathways, which reduce the force and rate of contraction and increase vasodilatation.

Drugs
Oxytocin (JP18/USP/INN); Fasudil hydrochloride (JAN); Fasudil hydrochloride hydrate (JAN); Demoxytocin (INN); Carbetocin (USAN/INN/BAN); Fasudil (INN); Vosoritide (USAN/INN)

Related pathways
Arachidonic acid metabolism; MAPK signaling pathway; Calcium signaling pathway; Cell cycle

References
Devost D et al. Oxytocin receptor signalling. Prog Brain Res 170:167-76 (2008) doi:10.1016/S0079-6123(08)00415-9
Viero C et al. REVIEW: Oxytocin: Crossing the bridge between basic science and pharmacotherapy. CNS Neurosci Ther 16:e138-56 (2010) doi:10.1111/j.1755-5949.2010.00185.x
Gutkowska J and Jankowski M. Oxytocin revisited: its role in cardiovascular regulation. J Neuroendocrinol 24:599-608 (2012) doi:10.1111/j.1365-2826.2011.02235.x
Vrachnis N et al. The oxytocin-oxytocin receptor system and its antagonists as tocolytic agents. Int J Endocrinol 2011:350546 (2011) doi:10.1155/2011/350546
Tom N and Assinder SJ. Oxytocin in health and disease. Int J Biochem Cell Biol 42:202-5 (2010) doi:10.1016/j.biocel.2009.10.008
Strakova Z et al. ERK2 mediates oxytocin-stimulated PGE2 synthesis. Am J Physiol 274:E634-41 (1998) PMID:9575824
Slater DM et al. Prostaglandins and prostanoid receptors in human pregnancy and parturition. J Soc Gynecol Investig 9:118-24 (2002)
Shmygol A et al. Multiple mechanisms involved in oxytocin-induced modulation of myometrial contractility. Acta Pharmacol Sin 27:827-32 (2006) doi:10.1111/j.1745-7254.2006.00393.x
Tahara M et al. RhoA/Rho-kinase cascade is involved in oxytocin-induced rat uterine contraction. Endocrinology 143:920-9 (2002) doi:10.1210/endo.143.3.8696
Slattery MM and Morrison JJ. Preterm delivery. Lancet 360:1489-97 (2002) doi:10.1016/S0140-6736(02)11476-0
Pont JN et al. Oxytocin-stimulated NFAT transcriptional activation in human myometrial cells. Mol Endocrinol 26:1743-56 (2012) doi:10.1210/me.2012-1057
Gutkowska J et al. Oxytocin releases atrial natriuretic peptide by combining with oxytocin receptors in the heart. Proc Natl Acad Sci U S A 94:11704-9 (1997) PMID:9326674
Antunes-Rodrigues J et al. Neuroendocrine control of body fluid metabolism. Physiol Rev 84:169-208 (2004) doi:10.1152/physrev.00017.2003
Lee ES et al. Oxytocin stimulates glucose uptake in skeletal muscle cells through the calcium-CaMKK-AMPK pathway. Regul Pept 151:71-4 (2008) doi:10.1016/j.regpep.2008.05.001
Cassoni P et al. Oxytocin inhibits the proliferation of MDA-MB231 human breast-cancer cells via cyclic adenosine monophosphate and protein kinase A. PMID:9219843
Busnelli M et al. Deciphering the specific role of G(alphai/o) isoforms: functional selective oxytocin ligands and somatostatin SST5 receptor mutants. Biochem Soc Trans 41:166-71 (2013) doi:10.1042/BST20120306
Reversi A et al. Effects of cholesterol manipulation on the signaling of the human oxytocin receptor. Am J Physiol Regul Integr Comp Physiol 291:R861-9 (2006) doi:10.1152/ajpregu.00333.2006
Salmina AB et al. CD38/cyclic ADP-ribose system: a new player for oxytocin secretion and regulation of social behaviour. J Neuroendocrinol 22:380-92 (2010) doi:10.1111/j.1365-2826.2010.01970.x
Higashida H et al. CD38 and its role in oxytocin secretion and social behavior. Horm Behav 61:351-8 (2012) doi:10.1016/j.yhbeh.2011.12.011
Lopatina O et al. The roles of oxytocin and CD38 in social or parental behaviors. Front Neurosci 6:182 (2012) doi:10.3389/fnins.2012.00182
Guse AH. Second messenger function and the structure-activity relationship of cyclic adenosine diphosphoribose (cADPR). FEBS J 272:4590-7 (2005) doi:10.1111/j.1742-4658.2005.04863.x
